Pathway: chorismate biosynthesis
Organism: Bacillus cytotoxicus (strain DSM 22905 / CIP 110041 / 391-98 / NVH 391-98)

Class: Metabolic intermediate biosynthesis

Sub-pathway: chorismate from D-erythrose 4-phosphate and phosphoenolpyruvate
Step 2 of 7: 3-dehydroquinate synthase, gene aroB (Bcer98_1240), UniProt A7GN54, EC 4.2.3.4
  7-phospho-2-dehydro-3-deoxy-D-arabino-heptonate = 3-dehydroquinate + phosphate [RHEA:21968]
  Cofactors: Co(2+), Zn(2+), NAD(+)
  Location: Cytoplasm
  Evidence for the pathway: by sequence model
Step 3 of 7: 3-dehydroquinate dehydratase, gene aroQ (Bcer98_2893), UniProt A7GSL7, EC 4.2.1.10
  3-dehydroquinate = 3-dehydroshikimate + H2O [RHEA:21096]
  Evidence for the pathway: by sequence model
Step 4 of 7: Shikimate dehydrogenase (NADP(+)), gene aroE (Bcer98_3060), UniProt A7GT28, EC 1.1.1.25
  shikimate + NADP(+) = 3-dehydroshikimate + NADPH + H(+) [RHEA:17737]
  Function: Involved in the biosynthesis of the chorismate, which leads to the biosynthesis of aromatic amino acids. Catalyzes the reversible NADPH linked reduction of 3-dehydroshikimate (DHSA) to yield shikimate (SA).
  Evidence for the pathway: by sequence model
Step 5 of 7: Shikimate kinase, gene aroK (Bcer98_2922), UniProt A7GSP5, EC 2.7.1.71
  shikimate + ATP = 3-phosphoshikimate + ADP + H(+) [RHEA:13121]
  Cofactors: Mg(2+)
  Location: Cytoplasm
  Function: Catalyzes the specific phosphorylation of the 3-hydroxyl group of shikimic acid using ATP as a cosubstrate.
  Evidence for the pathway: by sequence model
Step 6 of 7: 3-phosphoshikimate 1-carboxyvinyltransferase, gene aroA (Bcer98_1242), UniProt A7GN56, EC 2.5.1.19
  3-phosphoshikimate + phosphoenolpyruvate => 5-O-(1-carboxyvinyl)-3-phosphoshikimate + phosphate [RHEA:21256]
  Location: Cytoplasm
  Function: Catalyzes the transfer of the enolpyruvyl moiety of phosphoenolpyruvate (PEP) to the 5-hydroxyl of shikimate-3-phosphate (S3P) to produce enolpyruvyl shikimate-3-phosphate and inorganic phosphate.
  Evidence for the pathway: by sequence model
Step 7 of 7: Chorismate synthase, gene aroC (Bcer98_1239), UniProt A7GN53, EC 4.2.3.5
  5-O-(1-carboxyvinyl)-3-phosphoshikimate = chorismate + phosphate [RHEA:21020]
  Cofactors: FMNH2
  Evidence for the pathway: by sequence model
